Glutamate synthase [NADPH] complex
Organism: Escherichia coli K-12
Complex Portal accession: CPX-5041
Also called: Glutamine–oxoglutarate amino transferase complex; Iron-sulfur flavoenzyme glutamate synthase complex; GOGAT complex

Glutamate synthase complex that plays a key role in assimilating nitrogen by catalyzing the conversion of L-glutamine and 2-oxoglutarate into two molecules of L-glutamate. One of the glutamate molecules enters back into the cycle, enabling glnA (P0A9C5) to produces glutamine from ammonia, glutamate and ATP, and the other represents net ammonia incorporation. gltBD is active in a low nitrogen evironment, whilst gdhA (P00370) glutamate dehydrogenase activity dominates in high nitrogen conditions.

Gene Ontology: ammonia assimilation cycle (GO:0019676); L-glutamate biosynthetic process (GO:0097054); glutamate synthase (NADPH) activity (GO:0004355); glutamate synthase complex (NADPH) (GO:0009342)

Components:
tetra-mu3-sulfido-tetrairon (CHEBI:49883), 1 copy
gltB (Glutamate synthase [NADPH] large chain, UniProt P09831)
gltD (Glutamate synthase [NADPH] small chain, UniProt P09832)

EC: 1.4.1.13
Rhea reactions: RHEA:15502
Evidence: physical interaction evidence used in manual assertion (ECO:0000353); intact:EBI-887922
References: PMID 11673431, PMID 4565085